Curated chemical-gene interactions, Comparative Toxicogenomics Database
Organism: Rattus norvegicus

Effects on cell and tissue processes:
- the compound results in increased positive regulation of urine volume, in Urine (PMID 2901472)

Compound: Prenylamine (MeSH D011299)
